A drug group

The drug group described above: Phenazopyridine
KEGG drug group DG00488

Members
  D08346  Phenazopyridine (INN)
  D05450  Phenazopyridine hydrochloride (USP)

Comment
  ATC code: G04BX06
